POLD1 (Homo sapiens): relations recorded in Comparative Toxicogenomics Database
Gene-to-gene relations here were derived automatically, often by joining two papers through a shared chemical. They need not mean that one gene acts on the other.

POLD1 has its expression controlled by FGF2 [PMID 37664457]; INS [PMID 28628672].
POLD1 has its state changed by ABCC1 [PMID 12018890, 23052202, 26598702]; AQP9 [PMID 15336539, 16968895, 19100828, 23563754, 25953102, 26598702]; CSF3 [PMID 22940758, 26598702]; OGA; SLC2A1 [PMID 17064664, 26598702].
POLD1 is affected by 2,2',5,5'-tetrachlorobiphenyl [PMID 36804509]; 2,3,7,8-tetrachlorodibenzodioxine [PMID 21570461, 22574217]; 3-isobutyl-1-methyl-7H-xanthine [PMID 28628672]; 4,4'-sulfonyldiphenol [PMID 28628672]; 4-hydroxynon-2-enal [PMID 12419474]; Aflatoxin B2 alpha [PMID 30157460]; Arsenic [PMID 25304211]; Arsenic Trioxide [PMID 26598702, 29633893]; Benzo[ghi]perylene [PMID 31518672]; Copper [PMID 16391388, 20971185]; Enterolactone [PMID 19167446]; N(alpha)-methyl-L-tryptophan [PMID 31054353]; Resveratrol [PMID 19167446]; benzo[e]pyrene [PMID 30157460]; bis(2-chloroethyl) sulfide [PMID 25102026]; bisphenol A [PMID 29275510, 34947998, 37567409]; calcitriol [PMID 21592394]; cannabidiol [PMID 36519830]; coumestrol [PMID 19167446]; cyclosporin A [PMID 25562108]; dexamethasone [PMID 28628672]; dioxygen [PMID 26516004]; doxorubicin [PMID 29803840]; enzyme inhibitor [PMID 23301498]; guanine [PMID 26010525].
POLD1 is affected by hydrogen peroxide [PMID 12419474, 21751221]; indometacin [PMID 28628672]; ivermectin [PMID 32959892]; lead(0) [PMID 28903495]; methapyrilene [PMID 30157460]; ozone [PMID 35430440]; phenethyl isothiocyanate [PMID 26678675]; phenobarbital [PMID 19159669]; sodium arsenite [PMID 12377979, 12760830, 29361514, 34032870, 37682722]; sunitinib [PMID 31533062]; taurine [PMID 16579726]; tert-butyl hydroperoxide [PMID 12419474]; testosterone [PMID 21592394]; troglitazone [PMID 19140230]; urethane [PMID 28818685].
POLD1 is in a complex with POLD2 [PMID 9114436, 9279361, 9563011, 11328591, 11968016, 14681455 and 2 more]; POLD3 [PMID 9114436, 9279361, 9563011, 11328591, 11968016, 14681455 and 2 more]; POLD4 [PMID 9114436, 9279361, 9563011, 11328591, 11968016, 14681455 and 2 more].